Transcription factor: E2F4 (E2F transcription factor 4) (part 5 of 6)
Species: Homo sapiens
Database: OmniPath curated transcription factor targets

Targets, with the resources that list them, continued:
- PALS2 (protein associated with LIN7 2, MAGUK p55 family member): HTRIdb; PMID 17531812
- MS4A5: HTRIdb; PMID 17531812
- LRP4: DoRothEA, HOCOMOCO, HTRIdb, JASPAR, PAZAR, ReMap; PMID 17531812
- UBALD2: DoRothEA, HTRIdb, PAZAR; PMID 17531812
- TBC1D31: DoRothEA, ENCODE-proximal, HOCOMOCO, HTRIdb, JASPAR, PAZAR, ReMap; PMID 17531812
- RB1: CollecTRI, DoRothEA, DoRothEA-A, ExTRI, HTRIdb, NTNU.Curated, PAZAR, Pavlidis2021, RegNetwork, TRED; PMID 16738312, 17531812
- KLHL22 (kelch like family member 22): DoRothEA, HTRIdb, PAZAR; PMID 17531812
- CLCF1: HTRIdb; PMID 17531812
- C5orf22: CollecTRI, DoRothEA, HTRI, HTRIdb; PMID 11799066, 17531812
- KLHL9: HTRIdb; PMID 17531812
- OR11L1: HTRIdb; PMID 17531812
- TBATA: HTRIdb; PMID 17531812
- TMEM219: DoRothEA, HTRIdb, PAZAR; PMID 17531812
- PON2: DoRothEA, HTRIdb, PAZAR; PMID 17531812
- COPRS: DoRothEA, HTRIdb, PAZAR; PMID 17531812
- CNOT4: HTRIdb; PMID 17531812
- ZNF521: HTRIdb; PMID 17531812
- SLC35E2A: HTRIdb; PMID 17531812
- CD180: HTRIdb; PMID 17531812
- RERE: DoRothEA, PAZAR; PMID 21247883
- RNF43: DoRothEA, HTRIdb, PAZAR; PMID 17531812
- BBS2: HTRIdb; PMID 17531812
- BRCA2: DoRothEA, HTRIdb, PAZAR, ReMap; PMID 17531812
- MRPL46: HTRIdb; PMID 17531812
- SLC30A4: HTRIdb; PMID 17531812
- RUNX1: DoRothEA, HTRIdb, PAZAR; PMID 17531812
- DUSP13A: HTRIdb; PMID 17531812
- HSD11B1 (hydroxysteroid 11-beta dehydrogenase 1): HTRIdb; PMID 17531812
- TAX1BP1: HTRIdb; PMID 17531812
- E2F3: CollecTRI, DoRothEA, DoRothEA-A, ENCODE-proximal, HTRIdb, PAZAR, ReMap, RegNetwork, TRED; PMID 17531812
- TMEM39B: DoRothEA, PAZAR; PMID 21247883
- NUDC: ARACNe-GTEx, DoRothEA, PAZAR; PMID 21247883
- HIVEP2: DoRothEA, HTRIdb, PAZAR; PMID 17531812
- CCL19 (C-C motif chemokine ligand 19): HTRIdb; PMID 17531812
- TRIM41: HTRIdb; PMID 17531812
- MED30: DoRothEA, HTRIdb, JASPAR, PAZAR; PMID 17531812
- PIAS1: DoRothEA, HTRIdb, PAZAR; PMID 17531812
- CR1L: ENCODE-proximal
- COX18: DoRothEA, HTRIdb, PAZAR; PMID 17531812
- FAM111A (FAM111 trypsin like peptidase A): DoRothEA, HTRIdb, PAZAR, ReMap; PMID 17531812
- PHOSPHO2: HTRIdb; PMID 17531812
- FOLR1: HTRIdb; PMID 17531812
- RAD52: DoRothEA, HTRIdb, PAZAR; PMID 17531812
- YY2: HTRIdb; PMID 17531812
- TMOD1: HTRIdb; PMID 17531812
- STAP1: HTRIdb; PMID 17531812
- NME8: HTRIdb; PMID 17531812
- POLA2: CollecTRI, DoRothEA, DoRothEA-A, HTRIdb, PAZAR, RegNetwork, TRED; PMID 17531812
- MRPL51: DoRothEA, HTRIdb, ReMap; PMID 17531812
- TMC4: HTRIdb; PMID 17531812
- ZBTB22: HTRIdb; PMID 17531812
- RPL6: HTRIdb; PMID 17531812
- KRTAP20-1: HTRIdb; PMID 17531812
- PINK1: DoRothEA, PAZAR; PMID 21247883
- LINC01465: DoRothEA, HTRIdb, PAZAR; PMID 17531812
- OAS3: DoRothEA, HTRIdb, PAZAR; PMID 17531812
- GPATCH4: HTRIdb; PMID 17531812
- MPP4: HTRIdb; PMID 17531812
- SMC4: CollecTRI, DoRothEA, DoRothEA-A, HTRIdb, PAZAR, ReMap, RegNetwork, TRED; PMID 17531812
- NCBP1: DoRothEA, HTRIdb, PAZAR; PMID 17531812
- AKIRIN2: DoRothEA, HTRIdb, PAZAR; PMID 17531812
- SERPINB9: HTRIdb; PMID 17531812
- FUBP1: HTRIdb; PMID 17531812
- TRABD: ARACNe-GTEx, DoRothEA, HTRIdb, PAZAR; PMID 17531812
- ZWINT: DoRothEA, ENCODE-proximal, PAZAR
- ANGPTL5: DoRothEA, HTRIdb, PAZAR; PMID 17531812
- RRM2: CollecTRI, DoRothEA, ENCODE-proximal, HTRIdb, PAZAR, ReMap, TFactS; PMID 14688249, 17531812
- IMPG2: HTRIdb; PMID 17531812
- HNRNPUL1: DoRothEA, ENCODE-proximal, HTRIdb, PAZAR, ReMap; PMID 17531812
- ADAMDEC1 (ADAM like decysin 1): HTRIdb; PMID 17531812
- PRDM7: HTRIdb; PMID 17531812
- ZNF146: DoRothEA, HTRIdb, PAZAR; PMID 17531812
- AGTPBP1: DoRothEA, HTRIdb, PAZAR; PMID 17531812
- KIF14: DoRothEA, ENCODE-proximal, HTRIdb, PAZAR; PMID 17531812
- INSIG1 (insulin induced gene 1): CollecTRI, DoRothEA, DoRothEA-A, HTRIdb, PAZAR, RegNetwork, TRED; PMID 17531812
- LRRC41: ARACNe-GTEx, DoRothEA, HTRIdb, PAZAR; PMID 17531812
- ZNF790: HTRIdb; PMID 17531812
- GGTLC2: HTRIdb; PMID 17531812
- MCCC1: DoRothEA, HTRIdb, PAZAR; PMID 17531812
- PTPRU: DoRothEA, PAZAR; PMID 21247883
- AQP11: DoRothEA, HTRIdb, PAZAR; PMID 17531812
- RP9: HTRIdb; PMID 17531812
- BCR: DoRothEA, ENCODE-proximal, PAZAR, ReMap
- AP1G2: HTRIdb; PMID 17531812
- VEPH1: HTRIdb; PMID 17531812
- RCC1L: DoRothEA, HTRIdb, PAZAR; PMID 17531812
- NDUFC2: DoRothEA, HTRIdb, PAZAR; PMID 17531812
- CDC20: DoRothEA, HTRIdb, PAZAR; PMID 17531812
- RPL7 (ribosomal protein L7): HTRIdb; PMID 17531812
- NUP42: DoRothEA, HTRIdb, PAZAR; PMID 17531812
- RSRC2: DoRothEA, HTRIdb, PAZAR; PMID 17531812
- TMEM192: HTRIdb; PMID 17531812
- TTC39B: DoRothEA, HTRIdb, PAZAR; PMID 17531812
- ZNF488: HTRIdb; PMID 17531812
- TUBA3C: HTRIdb; PMID 17531812
- BLOC1S3: ARACNe-GTEx, DoRothEA, HTRIdb, PAZAR; PMID 17531812
- STN1 (STN1 subunit of CST complex): HTRIdb; PMID 17531812
- MIXL1: DoRothEA, HTRIdb, PAZAR; PMID 17531812
- CPEB2: DoRothEA, HTRIdb, PAZAR; PMID 17531812
- TSSK3: DoRothEA, HTRIdb, PAZAR; PMID 17531812, 21247883
- KIF2C: DoRothEA, ENCODE-proximal, PAZAR
- PRR34 (PRR34 long non-coding RNA): HTRIdb; PMID 17531812
- MAP3K7: CollecTRI, DoRothEA, DoRothEA-A, HTRIdb, PAZAR, RegNetwork, TRED; PMID 17531812
- MTA2: ARACNe-GTEx, DoRothEA, HTRIdb, PAZAR; PMID 17531812
- ZNF45: HTRIdb; PMID 17531812
- KPNA2: ARACNe-GTEx, DoRothEA, HTRIdb, PAZAR; PMID 17531812
- CERS5: DoRothEA, HTRIdb, PAZAR; PMID 17531812
- SIKE1: HTRIdb; PMID 17531812
- TTC22: DoRothEA, HTRIdb, PAZAR; PMID 17531812
- ERC1: DoRothEA, HTRIdb, PAZAR; PMID 17531812
- PRSS58: HTRIdb; PMID 17531812
- VPS29: DoRothEA, HTRIdb, ReMap; PMID 17531812
- MFSD11: DoRothEA, ENCODE-proximal, PAZAR
- LRR1: DoRothEA, HTRIdb, PAZAR; PMID 17531812
- PINX1 (PIN2 (TERF1) interacting telomerase inhibitor 1): HTRIdb; PMID 17531812
- ABHD16B: HTRIdb; PMID 17531812
- RAB11FIP5: DoRothEA, HTRIdb, PAZAR, ReMap; PMID 17531812
- DDX11 (DEAD/H-box helicase 11): CollecTRI, DoRothEA, DoRothEA-A, ENCODE-proximal, HTRI, HTRIdb, PAZAR; PMID 11799066, 17531812
- PIM1: DoRothEA, ENCODE-proximal, HTRIdb, PAZAR; PMID 17531812
- PPFIA1: DoRothEA, HTRIdb, PAZAR; PMID 17531812
- CLCN5: HTRIdb; PMID 17531812
- TAB2: DoRothEA, HTRIdb, PAZAR; PMID 17531812
- XTBD1: DoRothEA, HTRIdb, PAZAR; PMID 17531812
- NEK3: DoRothEA, HTRIdb, PAZAR; PMID 17531812
- ATRAID: DoRothEA, HTRIdb, PAZAR; PMID 17531812
- FHOD1: ARACNe-GTEx, DoRothEA, HTRIdb, PAZAR, ReMap; PMID 17531812
- PCDH10: DoRothEA, HTRIdb, PAZAR; PMID 17531812
- SND1: DoRothEA, HTRIdb, PAZAR; PMID 17531812
- CFAP61: DoRothEA, HTRIdb, PAZAR; PMID 17531812
- KRTAP4-5: HTRIdb; PMID 17531812
- ATAD5: DoRothEA, ENCODE-proximal, PAZAR
- NECTIN3: HTRIdb; PMID 17531812
- RUFY1: DoRothEA, HTRIdb, PAZAR; PMID 17531812
- RTKN2: DoRothEA, HTRIdb, PAZAR, ReMap; PMID 17531812
- KIR3DL1: HTRIdb; PMID 17531812
- RNPS1: ARACNe-GTEx, DoRothEA, ENCODE-proximal, PAZAR
- CACNG7: HTRIdb; PMID 17531812
- KIR2DL1: HTRIdb; PMID 17531812
- TGFBR2: HTRIdb; PMID 17531812
- ITPRIP: HTRIdb; PMID 17531812
- EIF4E3: HTRIdb; PMID 17531812
- TSPAN15: DoRothEA, HTRIdb, PAZAR; PMID 17531812
- OR56B4: HTRIdb; PMID 17531812
- GGNBP2: HTRIdb; PMID 17531812
- STC2: HTRIdb; PMID 17531812
- PPA2: DoRothEA, HTRIdb, PAZAR; PMID 17531812
- KIAA1328: DoRothEA, HTRIdb, PAZAR; PMID 17531812
- TOE1: ARACNe-GTEx, DoRothEA, HTRIdb, PAZAR; PMID 17531812
- GFPT2: HTRIdb; PMID 17531812
- CERCAM: DoRothEA, HTRIdb, PAZAR; PMID 17531812
- ZNF565: HTRIdb; PMID 17531812
- CEP97: DoRothEA, HTRIdb, PAZAR; PMID 17531812
- TAOK2: HTRIdb; PMID 17531812
- CENPO: CollecTRI, DoRothEA, DoRothEA-A, ENCODE-proximal, HTRI, HTRIdb, PAZAR, ReMap; PMID 11799066, 17531812
- ABCF2: ARACNe-GTEx, DoRothEA, HTRIdb, PAZAR; PMID 17531812
- BLZF1: HTRIdb; PMID 17531812
- ST3GAL3: DoRothEA, HTRIdb, PAZAR; PMID 17531812
- IGSF3: HTRIdb; PMID 17531812
- PTPN9 (protein tyrosine phosphatase non-receptor type 9): DoRothEA, HTRIdb, PAZAR; PMID 17531812
- DUSP19 (dual specificity phosphatase 19): HTRIdb; PMID 17531812
- ACTR6: DoRothEA, HTRIdb, PAZAR; PMID 17531812
- SPRED2: DoRothEA, HTRIdb, PAZAR; PMID 17531812
- CD164 (CD164 molecule): HTRIdb; PMID 17531812
- CHST6: DoRothEA, HTRIdb, PAZAR; PMID 17531812
- DNAJC18: HTRIdb; PMID 17531812
- USP5 (ubiquitin specific peptidase 5): ARACNe-GTEx, DoRothEA, ENCODE-proximal, HTRIdb, PAZAR, ReMap; PMID 17531812
- IQGAP2: DoRothEA, HTRIdb, PAZAR; PMID 17531812
- DROSHA: CollecTRI, DoRothEA, DoRothEA-A, HTRI, HTRIdb, PAZAR, ReMap; PMID 11799066
- ATG9A: DoRothEA, HTRIdb, PAZAR; PMID 17531812
- BCAT1: HTRIdb; PMID 17531812
- ICA1: HTRIdb; PMID 17531812
- DSCR4: HTRIdb; PMID 17531812
- NHLRC2: DoRothEA, HTRIdb, PAZAR; PMID 17531812
- CCDC92: HTRIdb; PMID 17531812
- LY86: HTRIdb; PMID 17531812
- MCM8: CollecTRI, DoRothEA, DoRothEA-A, GEREDB, HTRIdb, PAZAR, RegNetwork, TRED; PMID 16325355, 17531812
- TCOF1: ARACNe-GTEx, DoRothEA, HTRIdb, PAZAR; PMID 17531812
- CUL5 (cullin 5): DoRothEA, HTRIdb, PAZAR; PMID 17531812
- LRRC51: DoRothEA, HTRIdb, PAZAR; PMID 17531812
- HIKESHI: HTRIdb; PMID 17531812
- TCAF2: HTRIdb; PMID 17531812
- METTL13 (methyltransferase 13, eEF1A N-terminus and K55): ARACNe-GTEx, DoRothEA, HTRIdb, PAZAR; PMID 17531812
- TMEM200B (transmembrane protein 200B): DoRothEA, PAZAR; PMID 21247883
- BANF2: HTRIdb; PMID 17531812
- MAB21L1: HTRIdb; PMID 17531812
- SPAM1: HTRIdb; PMID 17531812
- ZNF875 (zinc finger protein 875): HTRIdb; PMID 17531812
- CDC7 (cell division cycle 7): DoRothEA, ENCODE-proximal, HOCOMOCO, HTRIdb, PAZAR; PMID 17531812
- CNPY4: HTRIdb; PMID 17531812
- RPL34: HTRIdb; PMID 17531812
- TMEM243: DoRothEA, HTRIdb, PAZAR; PMID 17531812
- OSBPL3: DoRothEA, HOCOMOCO, HTRIdb, PAZAR; PMID 17531812
- HCFC1: ARACNe-GTEx, CollecTRI, DoRothEA, ReMap, TRRUST; PMID 14532282
- CMC2: ENCODE-proximal, HTRIdb; PMID 17531812
- ENTREP3: HTRIdb; PMID 17531812
- DDX5: DoRothEA, HTRIdb, PAZAR; PMID 17531812
- CKAP5: DoRothEA, HTRIdb, PAZAR, ReMap; PMID 17531812
- FXYD6 (FXYD domain containing ion transport regulator 6): HTRIdb; PMID 17531812
- PEX3: HTRIdb; PMID 17531812
- MRPS11: HTRIdb; PMID 17531812
- CYBRD1: DoRothEA, HTRIdb, PAZAR; PMID 17531812
- CNN2: DoRothEA, HTRIdb, PAZAR; PMID 17531812
- SLC25A33: DoRothEA, PAZAR; PMID 21247883
- ERP29: ENCODE-proximal
- TRIM7: DoRothEA, HTRIdb, PAZAR; PMID 17531812
- NR2E1: HTRIdb; PMID 17531812
- MYOZ2: HTRIdb; PMID 17531812
- RNPC3: HTRIdb; PMID 17531812
- ZC3H12A: DoRothEA, PAZAR; PMID 21247883
- EPAS1: CollecTRI, DoRothEA, DoRothEA-A, HTRI, HTRIdb, PAZAR, ReMap; PMID 11799066, 17531812
- FBXO48: DoRothEA, HTRIdb, PAZAR; PMID 17531812
- GALNT1: HTRIdb; PMID 17531812
- UTP15: HTRIdb; PMID 17531812
- MIIP: HTRIdb; PMID 17531812
- KIF11: DoRothEA, HTRIdb, PAZAR, ReMap; PMID 17531812
- INIP: DoRothEA, HOCOMOCO, HTRIdb, JASPAR, PAZAR; PMID 17531812
- BUD13: DoRothEA, HTRIdb, PAZAR; PMID 17531812
- SLC27A3: DoRothEA, HTRIdb, PAZAR; PMID 17531812
- FSIP1: DoRothEA, HTRIdb, PAZAR; PMID 17531812
- GRAMD2B: HTRIdb; PMID 17531812
- NTAQ1: DoRothEA, HTRIdb, PAZAR; PMID 17531812
- CNTLN: DoRothEA, ENCODE-proximal, PAZAR
- ADD2: HTRIdb; PMID 17531812
- RASSF5: DoRothEA, HTRIdb, PAZAR; PMID 17531812
- DHX30: ARACNe-GTEx, DoRothEA, HTRIdb, PAZAR; PMID 17531812
- PFKFB4: DoRothEA, HTRIdb, PAZAR; PMID 17531812
- ADORA3: HTRIdb; PMID 17531812
- G6PC2: HTRIdb; PMID 17531812
- CKS1B: DoRothEA, ENCODE-proximal, RegNetwork, TRED
- ZNF624: DoRothEA, HTRIdb, PAZAR; PMID 17531812
- SAA4: HTRIdb; PMID 17531812
- RIN2: HTRIdb; PMID 17531812
- EXTL3: DoRothEA, HTRIdb, PAZAR; PMID 17531812
- GTF3C5: DoRothEA, HTRIdb, PAZAR; PMID 17531812
- RMP64: DoRothEA, HTRIdb, PAZAR; PMID 17531812
- IPO5: DoRothEA, HTRIdb, PAZAR; PMID 17531812
- SAFB2: HTRIdb; PMID 17531812
- UAP1: DoRothEA, HTRIdb, PAZAR; PMID 17531812
- LRRC28: HTRIdb; PMID 17531812
- MRPL27: HTRIdb; PMID 17531812
- MAP3K6: ARACNe-GTEx, DoRothEA, PAZAR; PMID 21247883
- HIVEP3: HTRIdb; PMID 17531812
- MAMDC2: HTRIdb; PMID 17531812
- FASTKD3: DoRothEA, HTRIdb, PAZAR; PMID 17531812
- MIR1915HG: DoRothEA, HTRIdb, PAZAR; PMID 17531812
- ZDHHC7: DoRothEA, HTRIdb, PAZAR; PMID 17531812
- TMEM100: HTRIdb; PMID 17531812
- ALDH16A1: ARACNe-GTEx, DoRothEA, HTRIdb, PAZAR; PMID 17531812
- RNASE4: DoRothEA, HTRIdb, PAZAR; PMID 17531812
- GJC3: HTRIdb; PMID 17531812
- GUK1: HTRIdb; PMID 17531812
- ABCA12: HTRIdb; PMID 17531812
- TMCC3: DoRothEA, HTRIdb, PAZAR; PMID 17531812
- PNRC2: DoRothEA, PAZAR; PMID 21247883
- BLM: DoRothEA, ENCODE-proximal, HOCOMOCO, PAZAR
- GRK7: HTRIdb; PMID 17531812
- PGD: DoRothEA, PAZAR; PMID 21247883
- SP8: DoRothEA, HTRIdb, PAZAR; PMID 17531812
- PTPDC1: DoRothEA, HTRIdb, PAZAR; PMID 17531812
- RNFT1: DoRothEA, HTRIdb, PAZAR; PMID 17531812
- ATP13A2: ARACNe-GTEx, DoRothEA, PAZAR; PMID 21247883
- H3C3: CollecTRI, DoRothEA, ENCODE-proximal, HTRI, HTRIdb, PAZAR, ReMap; PMID 11799066
- ZDHHC14: DoRothEA, HTRIdb, PAZAR; PMID 17531812
- CCDC15 (coiled-coil domain containing 15): DoRothEA, HTRIdb, PAZAR; PMID 17531812
- ZNF180: DoRothEA, HTRIdb, PAZAR; PMID 17531812
- TACC3: DoRothEA, ENCODE-proximal, ReMap
- DPH1: HTRIdb; PMID 17531812
- HNRNPA0: DoRothEA, HTRIdb, PAZAR, ReMap; PMID 17531812
- KLHL17 (kelch like family member 17): ARACNe-GTEx, DoRothEA, PAZAR; PMID 21247883
- KIF4A: DoRothEA, ENCODE-proximal, RegNetwork, TRED
- TMED1: DoRothEA, HTRIdb, PAZAR; PMID 17531812
- TMEM126B: CollecTRI, DoRothEA, HTRI, HTRIdb; PMID 11799066, 17531812
- TMEM129: DoRothEA, ENCODE-proximal, PAZAR
- NEGR1 (neuronal growth regulator 1): HTRIdb; PMID 17531812
- IRF2BP2: DoRothEA, HTRIdb, PAZAR, ReMap; PMID 17531812
- IGIP: HTRIdb; PMID 17531812
- PIK3R1: DoRothEA, HOCOMOCO, HTRIdb, PAZAR; PMID 17531812
- ZMIZ1: DoRothEA, HTRIdb, PAZAR; PMID 17531812
- IQCF2: HTRIdb; PMID 17531812
- CCDC12: ARACNe-GTEx, DoRothEA, HTRIdb, PAZAR; PMID 17531812
- FAAP24: DoRothEA, ENCODE-proximal, HTRIdb, PAZAR; PMID 17531812
- PRSS50: HTRIdb; PMID 17531812
- KIF20B: DoRothEA, HTRIdb, PAZAR; PMID 17531812
- CHCHD2: DoRothEA, HTRIdb, PAZAR; PMID 17531812
- DAZ4: HTRIdb; PMID 17531812
- LIMD1: DoRothEA, HTRIdb, PAZAR; PMID 17531812
- AFG2A: HTRIdb; PMID 17531812
- HP1BP3: DoRothEA, PAZAR; PMID 21247883
- ZFP36L1: CollecTRI, DoRothEA, DoRothEA-A, HTRIdb, PAZAR, ReMap, RegNetwork, TRED; PMID 17531812
- SUGP1: HTRIdb; PMID 17531812
- INTS14: DoRothEA, HTRIdb, PAZAR; PMID 17531812
- BRPF1: ARACNe-GTEx, DoRothEA, HTRIdb, PAZAR; PMID 17531812
- NPHS2: HTRIdb; PMID 17531812
- SNRNP70: DoRothEA, HTRIdb, PAZAR; PMID 17531812
- CCDC144NL: HTRIdb; PMID 17531812
- CRIP1: HTRIdb; PMID 17531812
- RIMOC1: HTRIdb; PMID 17531812
- CPA2: HTRIdb; PMID 17531812
- YBX3: CollecTRI, DoRothEA, DoRothEA-A, HTRI, HTRIdb, PAZAR; PMID 11799066
- XRCC2 (X-ray repair cross complementing 2): CollecTRI, DoRothEA, DoRothEA-A, ENCODE-proximal, HTRIdb, PAZAR, RegNetwork, TRED; PMID 17531812
- MDGA2: HTRIdb; PMID 17531812
- GNB2: ARACNe-GTEx, DoRothEA, HTRIdb, PAZAR; PMID 17531812
- FNIP1: DoRothEA, HTRIdb, PAZAR; PMID 17531812
- FOXL1: HTRIdb; PMID 17531812
- KRTAP5-11: HTRIdb; PMID 17531812
- C1orf105: DoRothEA, HTRIdb, PAZAR; PMID 17531812
- PBXIP1: HTRIdb; PMID 17531812
- WRAP73 (WD repeat containing, antisense to TP73): ARACNe-GTEx, DoRothEA, PAZAR; PMID 21247883
- RAD21: DoRothEA, HTRIdb, PAZAR, ReMap; PMID 17531812
- SOX2 (SRY-box transcription factor 2): HTRIdb; PMID 17531812
- GDF5: DoRothEA, HTRIdb, PAZAR; PMID 17531812
- NAA15: HTRIdb; PMID 17531812
- ERI2: DoRothEA, ENCODE-proximal, PAZAR, ReMap
- LVRN: HTRIdb; PMID 17531812
- PEX5: HTRIdb; PMID 17531812
- ZBTB10: HTRIdb; PMID 17531812
- STAT2 (signal transducer and activator of transcription 2): HTRIdb; PMID 17531812
- PCDHB4: HTRIdb; PMID 17531812
- OGG1 (8-oxoguanine DNA glycosylase): DoRothEA, HTRIdb, PAZAR; PMID 17531812
- NAT9: ARACNe-GTEx, DoRothEA, HTRIdb, PAZAR; PMID 17531812
- RYR2: DoRothEA, HTRIdb, PAZAR; PMID 17531812
- CDC25A: CollecTRI, DoRothEA, ENCODE-proximal, ExTRI, NTNU.Curated, PAZAR, ReMap, RegNetwork, TFactS, TRED; PMID 11799067, 9858615
- SOS1: DoRothEA, HTRIdb, PAZAR; PMID 17531812
- ARL5B: DoRothEA, HTRIdb, PAZAR; PMID 17531812
- ZMYM4: DoRothEA, HTRIdb, PAZAR; PMID 17531812, 21247883
- FOXI1: HTRIdb; PMID 17531812
- ARRDC3: DoRothEA, HTRIdb, PAZAR; PMID 17531812
- CDC45: DoRothEA, ENCODE-proximal, PAZAR, ReMap, RegNetwork, TRED
- ZNF227: DoRothEA, HTRIdb, PAZAR; PMID 17531812
- RBSN: DoRothEA, ENCODE-proximal, HTRIdb, PAZAR; PMID 17531812
- NPSR1: HTRIdb; PMID 17531812
- TXNRD1: DoRothEA, HTRIdb, PAZAR; PMID 17531812
- SLC35E3 (solute carrier family 35 member E3): DoRothEA, HTRIdb, PAZAR; PMID 17531812
- TRIM37: DoRothEA, HTRIdb, PAZAR; PMID 17531812
- RNF44: DoRothEA, HTRIdb, PAZAR; PMID 17531812
- TARS2: HTRIdb; PMID 17531812
- FAM174A: HTRIdb; PMID 17531812
- FZD4: HTRIdb; PMID 17531812
- NME7: HTRIdb; PMID 17531812
- TULP3: DoRothEA, HTRIdb, PAZAR, ReMap; PMID 17531812
- DACT2: HTRIdb; PMID 17531812
- TRAFD1: HTRIdb; PMID 17531812
- DTL: CollecTRI, DoRothEA, ENCODE-proximal, ExTRI, NTNU.Curated, PAZAR, ReMap; PMID 18213392
- RFC5: DoRothEA, HTRIdb, PAZAR; PMID 17531812
- CTC1: HTRIdb; PMID 17531812
- MTCL3: HTRIdb; PMID 17531812
- ADCYAP1R1: HTRIdb; PMID 17531812
- MRTFB: HTRIdb; PMID 17531812
- ERBB3: ENCODE-distal
- TRMT2A: ENCODE-proximal
- THAP7: DoRothEA, ENCODE-proximal, HTRIdb, PAZAR; PMID 17531812
- PRR23C: HTRIdb; PMID 17531812
- B4GAT1: HTRIdb; PMID 17531812
- C21orf58 (chromosome 21 open reading frame 58): DoRothEA, ENCODE-proximal, HTRIdb, ReMap; PMID 17531812
- GSDME: HTRIdb; PMID 17531812
- DIRAS3 (DIRAS family GTPase 3): CollecTRI, DoRothEA, DoRothEA-A, ExTRI, HTRI, HTRIdb, NTNU.Curated, TFactS, TRRUST; PMID 16158053, 16638845, 16757345, 17230502
- PSMD3: ARACNe-GTEx, DoRothEA, HTRIdb, PAZAR; PMID 17531812
- GK5: DoRothEA, HTRIdb, PAZAR; PMID 17531812
- PROKR1: HTRIdb; PMID 17531812
- DYNC2I2 (dynein 2 intermediate chain 2): DoRothEA, ENCODE-proximal, HTRIdb, PAZAR; PMID 17531812
- GPR19 (G protein-coupled receptor 19): HTRIdb; PMID 17531812
- SSX6P: HTRIdb; PMID 17531812
- CCDC28B: DoRothEA, PAZAR; PMID 21247883
- SNX17 (sorting nexin 17): HTRIdb; PMID 17531812
- AEN: ARACNe-GTEx, DoRothEA, HTRIdb, PAZAR; PMID 17531812
- NUSAP1: CollecTRI, DoRothEA, DoRothEA-A, ENCODE-proximal, HTRI, HTRIdb, PAZAR, ReMap; PMID 11799066
- FAM13A: HTRIdb; PMID 17531812
- TLR6: HTRIdb; PMID 17531812
- SIGLEC5: HTRIdb; PMID 17531812
- FANCB (FA complementation group B): ENCODE-proximal
- UBQLN1: DoRothEA, HTRIdb, PAZAR; PMID 17531812
- C1orf159: DoRothEA, PAZAR; PMID 21247883
- DOLPP1: ARACNe-GTEx, DoRothEA, HTRIdb, PAZAR; PMID 17531812
- FEN1: CollecTRI, DoRothEA, DoRothEA-A, ENCODE-proximal, HTRIdb, PAZAR, RegNetwork, TRED; PMID 17531812
- DNASE1L1: HTRIdb; PMID 17531812
- NUDT21: HTRIdb; PMID 17531812
- ARL2: DoRothEA, HTRIdb, PAZAR; PMID 17531812
- GGT2P: HTRIdb; PMID 17531812
- ASPSCR1: ARACNe-GTEx, DoRothEA, ENCODE-distal, PAZAR
- RPS6KA2: DoRothEA, HTRIdb, PAZAR; PMID 17531812
- SFXN5: ARACNe-GTEx, DoRothEA, HTRIdb, PAZAR, ReMap; PMID 17531812
- SDF2L1: ENCODE-proximal
- NOTCH2: HTRIdb; PMID 17531812
- FGF9: DoRothEA, HTRIdb, PAZAR; PMID 17531812
- CHRM5 (cholinergic receptor muscarinic 5): DoRothEA, HTRIdb, PAZAR; PMID 17531812
- OR10A6: HTRIdb; PMID 17531812
- RANGAP1: ARACNe-GTEx, DoRothEA, HTRIdb, PAZAR; PMID 17531812
- UBE2J2: ARACNe-GTEx, DoRothEA, PAZAR; PMID 21247883
- SNRNP40: ARACNe-GTEx, DoRothEA, HTRIdb, PAZAR; PMID 17531812, 21247883
- TUFT1: HTRIdb; PMID 17531812
- CDCA4 (cell division cycle associated 4): CollecTRI, DoRothEA, DoRothEA-A, GEREDB, HTRI, HTRIdb, PAZAR, TFactS; PMID 16984923
- TTLL10: DoRothEA, PAZAR; PMID 21247883
- SLC25A41: HTRIdb; PMID 17531812
- MZT1: ENCODE-proximal
- BHLHE41: HTRIdb; PMID 17531812
- ZC3H10: HTRIdb; PMID 17531812
- FBXL5: DoRothEA, HTRIdb, PAZAR, ReMap; PMID 17531812
- PI4KA: DoRothEA, ENCODE-proximal, PAZAR
- POU2F1: DoRothEA, HTRIdb, PAZAR, ReMap; PMID 17531812
- RGS7: HTRIdb; PMID 17531812
- LRRC39: HTRIdb; PMID 17531812
- RNF5: HTRIdb; PMID 17531812
- AGTRAP: DoRothEA, PAZAR; PMID 21247883
- ZNF451: DoRothEA, HTRIdb, JASPAR, PAZAR; PMID 17531812
- AMHR2: HTRIdb; PMID 17531812
- TMEM121: DoRothEA, HTRIdb, PAZAR; PMID 17531812
- TLR7: HTRIdb; PMID 17531812
- FAM90A1: DoRothEA, HTRIdb, PAZAR; PMID 17531812
- MOV10L1: HTRIdb; PMID 17531812
- TXLNA: ARACNe-GTEx, DoRothEA, PAZAR; PMID 21247883
- CYP2A7: HTRIdb; PMID 17531812
- ZMYM1: DoRothEA, PAZAR; PMID 21247883
- RASIP1: DoRothEA, HTRIdb, PAZAR; PMID 17531812
- DACT1: HTRIdb; PMID 17531812
- SLBP: DoRothEA, ENCODE-proximal, PAZAR
- FPR1 (formyl peptide receptor 1): HTRIdb; PMID 17531812
- RAB18: HTRIdb; PMID 17531812
- LYZL6: HTRIdb; PMID 17531812
- DDOST (dolichyl-diphosphooligosaccharide--protein glycosyltransferase non-catalytic subunit): DoRothEA, PAZAR; PMID 21247883
- CACNB2: DoRothEA, HTRIdb, PAZAR; PMID 17531812
- TTI1: DoRothEA, HTRIdb, PAZAR; PMID 17531812
- AK2: ARACNe-GTEx, DoRothEA, PAZAR; PMID 21247883
- MOGS (mannosyl-oligosaccharide glucosidase): ARACNe-GTEx, DoRothEA, HTRIdb, PAZAR; PMID 17531812
- ZNF16: HTRIdb; PMID 17531812
- GRB14: HTRIdb; PMID 17531812
- PJA1: HTRIdb; PMID 17531812
- KIF15: ENCODE-proximal
- FAM181B: HTRIdb; PMID 17531812
- OR4F17: HTRIdb; PMID 17531812
- ZFHX2: HTRIdb; PMID 17531812
- UBE2W (ubiquitin conjugating enzyme E2 W): HTRIdb; PMID 17531812
- MED13: HTRIdb; PMID 17531812
- PFN2: HTRIdb; PMID 17531812
- COPS4: HTRIdb; PMID 17531812
- SLC39A12: HTRIdb; PMID 17531812
- SDF2: HTRIdb; PMID 17531812
- DDX50: DoRothEA, HTRIdb, PAZAR; PMID 17531812
- CD80: HTRIdb; PMID 17531812
- KIF24: ENCODE-proximal
- H4C9 (H4 clustered histone 9): CollecTRI, DoRothEA, ENCODE-proximal, HTRI, HTRIdb, PAZAR; PMID 11799066, 17531812
- CES5A: HTRIdb; PMID 17531812
- OR2C3: HTRIdb; PMID 17531812
- SYNGAP1: HTRIdb; PMID 17531812
- MEAF6 (MYST/Esa1 associated factor 6): DoRothEA, PAZAR; PMID 21247883
- LINC00114: HTRIdb; PMID 17531812
- ZNF597: HTRIdb; PMID 17531812
- DDX10: DoRothEA, HTRIdb, PAZAR; PMID 17531812
- COMMD4 (COMM domain containing 4): DoRothEA, HTRIdb, PAZAR; PMID 17531812
- ZNF335: ARACNe-GTEx, DoRothEA, HTRIdb, PAZAR; PMID 17531812
- KIAA1143: DoRothEA, ENCODE-proximal, HTRIdb, PAZAR; PMID 17531812
- CLUL1: HTRIdb; PMID 17531812
- PAK1: HTRIdb; PMID 17531812
- OSR2: DoRothEA, HTRIdb, PAZAR; PMID 17531812
- ZNF679: HTRIdb; PMID 17531812
- MATCAP2 (microtubule associated tyrosine carboxypeptidase 2): DoRothEA, ENCODE-proximal, ReMap
- ADAM33: HTRIdb; PMID 17531812
- DKK3: HTRIdb; PMID 17531812
- TSPY1: HTRIdb; PMID 17531812
- VPS8: HTRIdb; PMID 17531812
- MAPKAPK5: HTRIdb; PMID 17531812
- PKDCC: HTRIdb; PMID 17531812
- AMDHD1: DoRothEA, HTRIdb, PAZAR; PMID 17531812
- GPR37 (G protein-coupled receptor 37): HTRIdb; PMID 17531812
- MYF5: HTRIdb; PMID 17531812
- FANK1: HTRIdb; PMID 17531812
- ADH4: HTRIdb; PMID 17531812
- SPHK1: HTRIdb; PMID 17531812
- PRSS45P: HTRIdb; PMID 17531812
- RPL13: DoRothEA, HTRIdb, PAZAR; PMID 17531812
- ERRFI1: DoRothEA, PAZAR; PMID 21247883
- SOX6: HTRIdb; PMID 17531812
- EXOC8: HTRIdb; PMID 17531812
- HEATR1: HTRIdb; PMID 17531812
- DNAJC3: DoRothEA, HTRIdb, PAZAR; PMID 17531812
- WDR49: HTRIdb; PMID 17531812
- WDR7: DoRothEA, HOCOMOCO, HTRIdb, JASPAR, PAZAR; PMID 17531812
